MNXR175632: phosphatidylglycerol-membrane-oligosaccharide glycerophosphotransferase

Reaction: DIACYLGLYCEROL + MDO-6-Glycerophospho-D-Glucoses = an osmoregulated periplasmic glucan + L-1-PHOSPHATIDYL-GLYCEROL
Not balanced or not checked.
EC numbers: 2.7.8.20 (phosphatidylglycerol--membrane-oligosaccharide glycerophosphotransferase)

The same reaction in each source database:
- ModelSEED rxn20524 (phosphatidylglycerol-membrane-oligosaccharide glycerophosphotransferase; PGLYCEROLTRANSI-RXN.c; oligosaccharide glycerophosphotransferase; phosphatidylglycerol:membrane-derived-oligosaccharide-D-glucose glycerophosphotransferase; phosphoglycerol transferase; phosphoglycerol transferase I): L-1-PHOSPHATIDYL-GLYCEROL + MDO-D-Glucoses = DIACYLGLYCEROL + MDO-6-Glycerophospho-D-Glucoses
- ModelSEED rxn20525 (phosphatidylglycerol-membrane-oligosaccharide glycerophosphotransferase; PGLYCEROLTRANSI-RXN.p; oligosaccharide glycerophosphotransferase; phosphatidylglycerol:membrane-derived-oligosaccharide-D-glucose glycerophosphotransferase; phosphoglycerol transferase; phosphoglycerol transferase I): L-1-PHOSPHATIDYL-GLYCEROL + MDO-D-Glucoses = DIACYLGLYCEROL + MDO-6-Glycerophospho-D-Glucoses
